Pathway figure: MPC mesengenic and angiogenic differentiation pathways are mutually exclusive
Paper: Mesangiogenic progenitor cells: a mesengenic and vasculogenic branch of hemopoiesis? A story of neglected plasticity. Simone Pacini, et al. Front Cell Dev Biol. 2025;13(NA). PMC11973335, F1
Candidate Homo sapiens genes, from OCR of the figure and alias matching: DLL4, C2, MSC

Caption: MPC mesengenic and angiogenic differentiation pathways are mutually exclusive. Mesangiogenic progenitor cells (MPCs) are isolated in vitro as quiescent adherent cells with a unique morphology resembling that of cultured macrophages (A). Following the induction of mesenchymal differentiation (B), MPCs rapidly activate the non-canonical Wnt signaling pathway and start to proliferate as flat and multi-branched cells (B.1). As a result of canonical Wnt signaling activation, cells acquire the definitive MSC phenotype and functions (B.2). Under angiogenic stimuli and independently of Wnt signaling activation (C), MPCs proliferate and sprout from spheroids in 3D cultures, resembling the activity of endothelial tip cells (C.1). Once sprouted, MPCs acquire the ability to form capillary-like tubes in vitro (C.2). These two differentiation pathways are mutually exclusive, and shortly after mesengenic induction (B), MPCs lose their angiogenic potential, and vice versa. (MSCs: mesenchymal stromal cells, CLMDZ: calmidazolium chloride)
